Pathway figure: Proposed chart of T1D dual vulnerability initiated by Beta-cell metabolic dysfunction and CD4+ T-cell activation
Paper: Disease-modifying pharmacological treatments of type 1 diabetes: Molecular mechanisms, target checkpoints, and possible combinatorial treatments. Liudmila Kosheleva, et al. Pharmacol Rev. 2025 Mar;77(2). PMC11964952, F2
Automatic matches of the figure's words to Homo sapiens gene names (unchecked): CD86, CAT, APC, CD80, CD28, CD4, GIP, GLIS3, TXNIP, CTSH, TYK2, XBP1, EIF2A, ATF3, GSDMD

Caption: Proposed chart of T1D dual vulnerability initiated by β-cell metabolic dysfunction and CD4+ T-cell activation. β-cell metabolic dysfunction processes (orange numbers). (1) Chronic exposure to hyperglycemia causes elevation of the carbohydrate response-element binding protein β (ChREBPβ) and Ca2+ influx, leading to increased transcription of proapoptotic TxNIP. (2) In the β-cell TxNIP upregulates transcription of NLRP3 inflammasome, a protein complex responsible for caspase-1–dependent maturation of the proinflammatory cytokines IL-1β and IL-18 and gasdermin D(GSDMD)-mediated apoptotic cell death. (3) The onset of metabolic dysfunction may also arise from the impaired glutamate transmission and dysregulation of the β-cell’s N-methyl-d-aspartate receptors (NMDARs), which play a crucial role in controlling insulin secretion, electrical activity, and cell survival by modulating the influx of calcium ions (Ca2+) and sodium ions (Na+). Increases in cytosolic Ca2+ levels cause increased permeability of mitochondria, altered mitochondrial respiration, the release of reactive oxygen species (ROS), and activation of other proapoptotic factors. Breakdown of the depolarization mechanisms precludes repolarization via the opening of voltage-gated K+ channels (KV), which can have an excitotoxic effect on β-cells and increase intracellular Ca2+ levels. (4) β-cell metabolic dysfunction could suppress GABA synthesis from intracellular glutamate by glutamic acid decarboxylase (GAD65) and release of GABA from β-cells. GAD65 is one of the major target antigens in T1D, and GAD65 autoantibody is a diagnostic marker for T1D. Patients with T1D exhibit a significant reduction in plasma GABA levels. This impacts islet regulatory pathways, including a key β-cell mechanism for glucagon regulation in the α-cells via chloride (Cl-) influx through GABAAR and hyperpolarization of the α-cell plasma membrane. Insufficient extracellular GABA levels also hinder cAMP-dependent β-cell survival pathways, such as β-catenin-mediated (β-cat) signaling and GABAB receptor (GABABR) initiated PI3K-AKT-cascades. Additionally, reduced GABA signaling will also fail to inhibit T cell proliferation through activating GABAA Cl- channels and reducing the secretion of interferon gamma, IL-6, IL-12, IL-1β, and TNF-α. (5) Cellular stress includes endoplasmic reticulum (ER) stress which triggers an unfolded protein response (UPR) consisting of impaired RNA transcription and translation, leading to depletion of ER Ca2+ stores and accumulation and release of misfolded proteins, hybrid insulin peptides (HIP) and increased autoantigen presentation. (6) Elevated serum DPP-4 (sDPP-4) levels are found to be elevated in T1D patients and degrade incretins such as GLP-1, thereby preventing incretin-induced cAMP downstream signaling in β-cells, which interferes with GSIS and impairs cAMP-dependent cell survival processes. (7) An inflammatory trigger event in β-cells (eg, viral infection via coxsackie and adenovirus receptor [CAR]) would initiate secretion of type I interferons (interferon-α/β) by the immune system or other cells, leading to activation of the JAK-STAT pathway and the NF-κB pathway and increase of ER stress in the β-cell. (8) interferon alfa has been identified as a key driver of increased expression of HLA class I molecules of the major histocompatibility complex I (MHC1) system on β-cells in the early stages of T1D. These MHC1 molecules bind β-cell–derived autoantigens (β-Ag) and activate CD8+ T-cells, as well as upregulate ER stress sensors and markers in the β-cell (eg, p-EIF2α, XBP1s, BIP, C/EBP homologous protein (CHOP), ATF3, and ATF6). (9) The T1D-associated gene TYK2 contributes to the activation of interferon alfa-mediated MHC1 expression in β-cells. (10) HLA-DR3/4 and HLA-DQ2/8 haplotypes of the HLA class II molecules of the MHC2 system are those associated with T1D. (11) Expression of MHC2 molecules by islet β-cells is an aberrant feature that confers β-cells the ability to bind β-Ag associated with T1D and engage CD4+ T-cells in an antigen-presenting cell (APC)-like manner, initiating autoimmunity. 2. Autoimmune processes (yellow numbers). Immune cell responses against antigens and β-cell–derived β-Ag play a central role in the pathogenesis of T1D. (1) Independently of MHC1 and MHC2 β-Ag presentation, β-cells under metabolic stress continuously secrete fused peptide fragments or hybrid insulin peptides (HIPs) that are recognized by APCs as autoantigen targets for pathogenic islet-infiltrating T-cells. (2) Some β-Ag are processed by APCs and presented to naïve CD4+ T-cells as antigens by MHC2 molecules on the surface of the APC. (3) CD4+ T-cell activation and differentiation depends on the signal strength received by the T-cell receptor (TCR) via the binding of MHC2 and on costimulation signals. CD28 and membrane-bound DPP4 (mDPP4) are prominent co-stimulatory molecules controlling the activation and behavior of naïve CD4+ T-cells. The mDPP4-mediated signal can be co-stimulated with APC in a caveolin-1-mDPP4-CD45-CD3-dependent manner activating the MAPK/ERK signaling pathway, or by the adenosine deaminase (ADA)-mDPP4 pathway activating proinflammatory NF-κB transcription factors. (4) CD4+ T-cells depend on the membrane action potential that is initiated by TCR stimulation for activation, intracellular Ca2+ homeostasis, cytokine production, and proliferation. Autoantigen-activated MHC2-TCR complex depolarizes the T-cell membrane and opens KV1.3 channels that are part of a signaling complex with P56lck (LCK), previously associated with impaired T-cell activation in T1D. K+ efflux opens Ca2+ release-activated channels (CRAC), resulting in significant Ca2+ influx and opening of KCA3.1 channels, thereby sustaining prolonged Ca2+ entry that is needed for further T-cell activation, cytokine release, and proliferation. (5) Upon TCR-activation and metabolic reprogramming, CD4+ T-cells also upregulate the expression of NMDAR, which are glutamate-activated and have an effect on cytokine production, T-cell proliferation, and differentiation. (6) In APCs, mDPP4-caveolin-1 interaction upregulates the expression of CD86 and subsequent engagement and recruitment of CD8+ cytotoxic T-cells, and cytokine secretion. The production by the APCs of cytokines such as IL-12 and interferon gamma promotes and accelerates further differentiation of the CD4+ T-cells into Th1-type cells and inhibits CD4+ Th2 cell production of IL-4 and IL-10. Additionally, interferon gamma upregulates the expression of NADPH oxidase/NOX family proteins that transport electrons from nicotinamide adenine dinucleotide and generate cytoplasmic reactive oxygen species (ROS). (7) Metabolic reprogramming of naïve CD4+ T-cells also leads to an increase in ROS and accelerated proliferation and activation of specialized immune cell subtypes, such as Th1, Th7, and Tfh. Activated CD4+ and CD8+ T-cells also secrete interferon gamma, IL-12, IL-18, and proinflammatory TNF-α and IL-1β, activating macrophages and stimulating the production of reactive nitrogen intermediates (RNIs). (8) Binding of CD8+ T-cells with β-cells, via a T-cell receptor (TCR)-MHC1 complex induces β-cell death through secretion of toxic molecules, such as perforin and granzymes. T-cells and macrophages can also destroy β-cells by secreting nitric oxide (NO°) and cytotoxic cytokines, subsequently activating a NF-κB signaling profile. Importantly, secretion of these cytokines by CD4+ T-cells may also increase expression of MHC1 on β-cells and promote direct assaults by CD8+ T-cells. (9) Autoimmune assaults on the β-cells by ROS, RNIs, actions of cytokines, and granzymes that activate caspase enzymes, lead to β-cell apoptosis and/or necrosis
